USP7
Organism: Homo sapiens
Identifier: Q93009
Protein name: Ubiquitin C-terminal hydrolase 7

Regulation collected from pathway and interaction resources:
1. DAXX (Death domain-associated protein 6) acts on USP7 [ACSN, HINT, HPRD, IntAct, SPIKE, Wang; PMID 16406523, 16680151, 18716620, 19216069, 20452955, 16845383, 18566590, 33961781, 36243803, 17145710]
2. PML (Protein PML) acts on USP7 [ACSN, BioGRID; PMID 16406523, 16680151, 18716620, 19216069, 20452955, 20719947]
3. GMPS (GMP synthase [glutamine-hydrolyzing]) activates USP7 [BioGRID, ELM, HINT, Wang; PMID 19834552, 26046769, 19615732, 26496610, 36243803]
4. PPM1G (Protein phosphatase 1G) inhibits USP7 [HINT, SIGNOR; PMID 19615732, 22361354, 27880917, 35271311]
5. CSNK2A1 (Casein kinase II subunit alpha) activates USP7 [BioGRID, HINT, PhosphoSite, SIGNOR, iPTMnet; PMID 28418900, 22361354, 17651432]
6. AR (Androgen receptor) regulates transcription of USP7 [HTRIdb; PMID 20610535]
7. ATF1 (Cyclic AMP-dependent transcription factor ATF-1) induces transcription of USP7 [TRRUST, DoRothEA confidence D; PMID 7642633]
8. FOXP3 (Forkhead box protein P3) regulates transcription of USP7 [HTRIdb; PMID 20554955]
9. NPM1 (Nucleophosmin) induces transcription of USP7 [TRRUST; PMID 23183427]
10. SP1 (Transcription factor Sp1) induces transcription of USP7 [TRRUST, DoRothEA confidence D; PMID 7642633]
11. STAT3 (Signal transducer and activator of transcription 3) represses transcription of USP7 [ExTRI, IntAct, NTNU.Curated, TRRUST, DoRothEA confidence A; PMID 22750444]
12. Dephosphorylation at Ser18 by PPM1G [SIGNOR; PMID 22361354]
13. Phosphorylation at Ser18 by CSNK2A1 [PhosphoSite, SIGNOR; PMID 22361354]
14. Binding partners, no direction known: ACD [HPRD, SPIKE; PMID 16713569]; ARNT2 [HPRD, SPIKE; PMID 16713569]; ATG10 [SPIKE; PMID 20562859]; ATXN1 [ELM, HPRD, SPIKE; PMID 12093161, 16713569]; BCOR [HINT, HPRD, IntAct, Lit-BM-17, SPIKE; PMID 26496610, 35271311, 36243803, 16713569, 26687479]; BEND5 [HPRD, SPIKE; PMID 16713569]; BMI1 [HINT, IntAct; PMID 20601937, 20800574]; CHEK1 [BioGRID, HINT; PMID 25483066, 25086746]; CREB3L3 [HPRD, SPIKE; PMID 16713569]; DNAJA3 [HPRD, SPIKE; PMID 16713569]; DNMT1 [ELM, HINT, Lit-BM-17; PMID 25960197, 19615732, 21045206, 21268065, 21745816, 25753001, 26496610, 22411829]; EWSR1 [HPRD, SPIKE; PMID 16713569]; EZH2 [BioGRID, HINT; PMID 37249558, 20800574, 31866294, 33849069]; HECW1 [HPRD, SPIKE; PMID 16713569]; HERPUD1 [HPRD, SPIKE; PMID 16713569]; HTRA2 [HPRD, SPIKE; PMID 16713569]; IKBKG [BioGRID, InnateDB; PMID 24832601, 18952891]; KLHDC10 [SPIKE; PMID 20562859]; KLHL8 [HPRD, SPIKE; PMID 16713569]; MAGEB2 [HINT, SPIKE; PMID 17353931, 33961781, 17145710]; MAGEE1 [HINT, HPRD, SPIKE; PMID 35044719, 16713569]; MAL [InnateDB, Lit-BM-17; PMID 21988832]; MCMBP [HINT, Lit-BM-17; PMID 19615732, 24190967]; MYD88 [InnateDB, Lit-BM-17; PMID 21988832]; NECAB2 [HPRD, SPIKE; PMID 16713569]; PEG3 [HPRD, SPIKE; PMID 16713569]; PHLDB2 [HINT, Lit-BM-17; PMID 26496610, 21988832]; PICK1 [HPRD, SPIKE; PMID 16713569]; PLEKHO1 [HPRD, SPIKE; PMID 16713569, 17145710]; PPL [HPRD, SPIKE; PMID 16713569]
15. Binding partners, no direction known: RADIL [HPRD, SPIKE; PMID 16713569]; RING1 [HINT, IntAct; PMID 20601937, 20800574, 26496610]; RNF2 [HINT, InnateDB, IntAct; PMID 20601937, 20800574, 26496610, 24457600]; RNF220 [HPRD, Lit-BM-17, SPIKE; PMID 16713569, 19615732, 25266658]; SH3GLB1 [SPIKE; PMID 20562859]; SMAD3 [HINT, InnateDB, Lit-BM-17; PMID 34580281, 18729074, 21988832]; SUMO2 [BioGRID, HINT; PMID 33006472, 26950370, 32786267]; SYVN1 [HPRD, SPIKE; PMID 16713569]; TANK [HPRD, SPIKE; PMID 11279055, 16713569]; TBCB [HPRD, Lit-BM-17, SPIKE; PMID 16713569]; TMPO [HINT, HPRD, Lit-BM-17, SPIKE; PMID 26496610, 36243803, 16713569]; TMPO [HINT, HPRD, Lit-BM-17, SPIKE; PMID 26496610, 36243803, 16713569]; TRAF1 [HPRD, SPIKE; PMID 11279055, 16713569]; TRAF2 [HPRD, SPIKE; PMID 11279055, 16713569]; TRAF3 [HPRD, SPIKE; PMID 11279055, 16713569]; TRAF4 [HPRD, SPIKE; PMID 11279055, 16713569]; TRAF5 [HPRD, SPIKE; PMID 11279055, 16713569]; TRAF6 [HINT, HPRD, InnateDB, SPIKE; PMID 11279055, 18952891, 20622874, 16713569]; TRIM22 [HPRD, SPIKE; PMID 16713569]; TRIM27 [BioGRID, HINT, IntAct, Lit-BM-17; PMID 35753056, 26496610, 36243803, 24144979, 26365382, 23105109]; TRO [HPRD, SPIKE; PMID 16713569]; UBB [HINT, Lit-BM-17; PMID 12507430, 27452404, 29249604]; UBC [BioGRID, HINT; PMID 29056420, 29249604, 12507430, 14506283, 17651432, 20622874, 22195557, 27256865, 27501351, 29045385, 29576527, 30651545, 34129829, 34642328, 36114200]; UHRF1 [BioGRID, ELM, HINT, Lit-BM-17; PMID 24013172, 36681316, 26046769, 21268065, 21745816, 26299963, 26496610, 22411829, 23297342]; USP11 [HINT, InnateDB; PMID 19615732, 20601937, 26496610]; USP7 [BioGRID, HINT, HPRD; PMID 16111684, 12507430, 15808506, 16402859, 26046769, 26299963, 27452404, 28325877, 29045385, 29045389, 29056421, 29166018, 29200206, 29249604, 29541367, 31866294, 32302140, 32497973, 36243803]; WWP2 [HPRD, Lit-BM-17, SPIKE; PMID 16713569, 25071155]; ZMYND8 [HPRD, SPIKE; PMID 16713569]; ZNF423 [HPRD, SPIKE; PMID 16713569]

Intercellular roles and location: intracellular
SIGNOR pathways: EBV infection
SignaLink pathways: Nuclear hormone receptor